A KEGG ortholog group

[Reactions catalysed]
- 2,5-Diamino-6-(5-phospho-D-ribosylamino)pyrimidin-4(3H)-one + NADH + H+ <=> 2,5-Diamino-6-(5-phospho-D-ribitylamino)pyrimidin-4(3H)-one + NAD+ (R09375)
- 2,5-Diamino-6-(5-phospho-D-ribosylamino)pyrimidin-4(3H)-one + NADPH + H+ <=> 2,5-Diamino-6-(5-phospho-D-ribitylamino)pyrimidin-4(3H)-one + NADP+ (R09376)

[Pathways]
- Riboflavin metabolism (map00740)
- Metabolic pathways (map01100)
- Biosynthesis of cofactors (map01240)

[Modules]
- Riboflavin biosynthesis, fungi, GTP => riboflavin/FMN/FAD (M00911)

[Functional classification]
- Enzymes > 1. Oxidoreductases > 1.1  Acting on the CH-OH group of donors > 1.1.1  With NAD+ or NADP+ as acceptor > 1.1.1.302  this ortholog

The ortholog described above: 2,5-diamino-6-(ribosylamino)-4(3H)-pyrimidinone 5'-phosphate reductase
KEGG ortholog K14654
Symbol: RIB7, arfC
EC: 1.1.1.302

[Genes in model organisms]
- Saccharomyces cerevisiae (budding yeast): RIB7
- Schizosaccharomyces pombe (fission yeast): rib7

[Cross-references]
- COG: COG1985

[References]
- Chatwell L et al. Biosynthesis of riboflavin: structure and properties of 2,5-diamino-6-ribosylamino-4(3H)-pyrimidinone 5'-phosphate reductase of Methanocaldococcus jannaschii. J Mol Biol 359:1334-51 (2006) doi:10.1016/j.jmb.2006.04.045
- Oltmanns O and Bacher A. Biosynthesis of riboflavine in Saccharomyces cerevisiae: the role of genes rib 1 and rib 7 . J Bacteriol 110:818-22 (1972) PMID:4555411
